phenylsaligenin cyclic phosphate
Homo sapiens, Comparative Toxicogenomics Database, MeSH C046357

Phenylsaligenin cyclic phosphate results in decreased activity of protein:
- ACHE, PNPLA6 (PMID 9268605)
- APEH, BCHE (PMID 21767566)

Phenylsaligenin cyclic phosphate binds to protein:
- DDC, GAD1, GAD2, HDC (PMID 35151785)

Phenylsaligenin cyclic phosphate results in increased activity of protein:
- CASP3 (PMID 11032765)
- TGM2 (PMID 32749514)

Phenylsaligenin cyclic phosphate affects the activity of protein:
- TGM2 (PMID 19735718)

Phenylsaligenin cyclic phosphate results in increased expression of protein:
- TGM2 (PMID 19735718)

Interactions in context:
- acetyl-aspartyl-glutamyl-valyl-aspartal inhibits the reaction [phenylsaligenin cyclic phosphate results in increased activity of CASP3 protein] (PMID 11032765)
- acetyl-isoleucyl-glutamyl-threonyl-aspartyl-aldehyde inhibits the reaction [phenylsaligenin cyclic phosphate results in increased activity of CASP3 protein] (PMID 11032765)
- Phenylmethylsulfonyl Fluoride inhibits the reaction [phenylsaligenin cyclic phosphate results in increased activity of CASP3 protein] (PMID 11032765)
- phenylsaligenin cyclic phosphate binds to [DDC protein binds to Pyridoxal Phosphate] (PMID 35151785)
- phenylsaligenin cyclic phosphate binds to [GAD1 protein binds to Pyridoxal Phosphate] (PMID 35151785)
- phenylsaligenin cyclic phosphate binds to [GAD2 protein binds to Pyridoxal Phosphate] (PMID 35151785)
- phenylsaligenin cyclic phosphate binds to [HDC protein binds to Pyridoxal Phosphate] (PMID 35151785)

Effects on cell and tissue processes:
- phenylsaligenin cyclic phosphate results in increased apoptotic nuclear changes, in Neural Stem Cells, Cell Line, Tumor (PMID 11032765)
